Aromatic compound metabolism in Nicotiana tabacum (Common tobacco)

Class: Aromatic compound metabolism

Member: Hydroxycinnamoyl CoA quinate transferase, gene HQT, UniProt Q70G33, EC 2.3.1.-, 2.3.1.324
  L-quinate + (E)-caffeoyl-CoA => chlorogenate + CoA [RHEA:82247] PMID:15107863
  2 chlorogenate => 3,5-di-O-caffeoyl quinate + L-quinate [RHEA:82243]
  Evidence for the pathway: experimental (PMID:15107863)
